Organism: Homo sapiens

Regulation collected from pathway and interaction resources:
1. DNMT1 (DNA (cytosine-5)-methyltransferase 1) represses transcription of [this gene product] [TransmiR; PMID 28222434]
2. EGR1 (Early growth response protein 1) regulates transcription of [this gene product] [TransmiR; PMID 20811575]
3. ESR2 (Estrogen receptor beta) represses transcription of [this gene product] [TransmiR; PMID 22231442]
4. EZH2 (Histone-lysine N-methyltransferase EZH2) represses transcription of [this gene product] [TransmiR; PMID 25890085]
5. MYC (Myc proto-oncogene protein) represses transcription of [this gene product] [TransmiR; PMID 25311243]
6. RUNX3 (Runt-related transcription factor 3) induces transcription of [this gene product] [TransmiR; PMID 24447545]

Target: hsa-miR-30a-3p
Identifier: MIMAT0000088